calcium phosphate
Homo sapiens, Comparative Toxicogenomics Database, MeSH C020243

Calcium phosphate results in increased expression of protein:
- CXCL10, CXCL12 (PMID 14600836)
